Target: MYOZ1
Organism: Homo sapiens
Identifier: Q9NP98
Protein name: Myozenin-1

Regulation collected from pathway and interaction resources:
1. AR (Androgen receptor) regulates transcription of MYOZ1 [HTRIdb; PMID 20610535]
2. ESR1 (Estrogen receptor) regulates transcription of MYOZ1 [HTRIdb; PMID 18414489]
3. NFATC4 (Nuclear factor of activated T-cells, cytoplasmic 4) induces transcription of MYOZ1 [ExTRI, GEREDB, Pavlidis2021; PMID 17341303]
4. NFKB1 complex induces transcription of MYOZ1 [ExTRI, Pavlidis2021; PMID 17341303]
5. NFKB1 (Nuclear factor NF-kappa-B p105 subunit) induces transcription of MYOZ1 [Pavlidis2021; PMID 17341303]
6. NFKB1+NFKB2 complex induces transcription of MYOZ1 [ExTRI, Pavlidis2021; PMID 17341303]
7. NFKB1+REL complex induces transcription of MYOZ1 [ExTRI, Pavlidis2021; PMID 17341303]
8. NFKB1+RELA complex induces transcription of MYOZ1 [ExTRI, Pavlidis2021; PMID 17341303]
9. NFKB1+RELB complex induces transcription of MYOZ1 [ExTRI, Pavlidis2021; PMID 17341303]
10. NFKB2 complex induces transcription of MYOZ1 [ExTRI, Pavlidis2021; PMID 17341303]
11. NFKB2+REL complex induces transcription of MYOZ1 [ExTRI, Pavlidis2021; PMID 17341303]
12. NFKB2+RELA complex induces transcription of MYOZ1 [ExTRI, Pavlidis2021; PMID 17341303]
13. NFKB2+RELB complex induces transcription of MYOZ1 [ExTRI, Pavlidis2021; PMID 17341303]
14. REL complex induces transcription of MYOZ1 [ExTRI, Pavlidis2021; PMID 17341303]
15. RELA complex induces transcription of MYOZ1 [ExTRI, Pavlidis2021; PMID 17341303]
16. RELA+RELB complex induces transcription of MYOZ1 [ExTRI, Pavlidis2021; PMID 17341303]
17. RELB complex induces transcription of MYOZ1 [ExTRI, Pavlidis2021; PMID 17341303]
18. REL+RELA complex induces transcription of MYOZ1 [ExTRI, Pavlidis2021; PMID 17341303]
19. REL+RELB complex induces transcription of MYOZ1 [ExTRI, Pavlidis2021; PMID 17341303]
20. Binding partners, no direction known: ACTN1 [HPRD, HuRI, IntAct, SPIKE; PMID 11842093, 16189514, 32296183, 16713569]; ACTN2 [DOMINO, HINT, HPRD, Lit-BM-17, SPIKE; PMID 10984498, 34049882, 16713569]; ACTN4 [HPRD, SPIKE; PMID 16189514, 16713569]; FLNC [HINT, HPRD, Lit-BM-17, SPIKE; PMID 10984498, 11171996, 11842093]; MAGEA11 [HPRD, SPIKE; PMID 16189514]; PNKP [HPRD, SPIKE; PMID 16189514]; TCAP [HPRD, SPIKE; PMID 10984498, 16713569]; TRIM63 [BioGRID, HINT, Lit-BM-17, SPIKE; PMID 20149877, 18157088]

Intercellular roles and location: intracellular